10 reactions in ModelSEED biochemistry, ordered through shared intermediates.

1. rxn22284 | RXN-11975.c | H2O + 5 NADPH + Acetyl-CoA + 3 H+ + 9 Malonyl-CoA <=> 5 NADP + 10 CoA + 9 CO2 + 3,5,7,9,11,13,15,17,19-nonaoxoicosanoate
2. rxn43833 | unnamed reaction | 3,5,7,9,11,13,15,17,19-nonaoxoicosanoate => 2 H2O + 3,5-dioxo-6-[4,5,7-trihydroxy-3-(3-oxobutanoyl)naphthalen-2-yl]hexanoate
3. rxn45317 | ElmJ | 3,5-dioxo-6-[4,5,7-trihydroxy-3-(3-oxobutanoyl)naphthalen-2-yl]hexanoate => H2O + H+ + Tcm F2
4. rxn46842 | ElmI | Tcm F2 => H2O + Tetracenomycin F1 | EC 4.2.1.154
5. rxn39761 | tetracenomycin-F1:oxygen C5-monooxygenase | O2 + H+ + Tetracenomycin F1 => H2O + Tetracenomycin D3 | EC 1.13.12.21
6. rxn45857 | unnamed reaction | S-Adenosyl-L-methionine + Tetracenomycin D3 <=> S-Adenosyl-homocysteine + H+ + Tetracenomycin B3
7. rxn45169 | TcmO | S-Adenosyl-L-methionine + Tetracenomycin B3 <=> S-Adenosyl-homocysteine + H+ + Tetracenomycin E
8. rxn39762 | S-adenosyl-L-methionine:tetracenomycin-E O-methyltransferase | S-Adenosyl-L-methionine + Tetracenomycin E <=> S-Adenosyl-homocysteine + Tetracenomycin A2
9. rxn39763 | unnamed reaction | 2 NADPH + 2 O2 + 2 H+ + Tetracenomycin A2 => H2O + 2 NADP + Tetracenomycin C
10. rxn47158 | unnamed reaction | H2O + 9 H+ + 10 Malonyl-CoA <=> 10 CoA + 10 CO2 + 3,5,7,9,11,13,15,17,19-nonaoxoicosanoate

These steps belong to the MetaCyc pathway tetracenomycin C biosynthesis.
Classes: Antibiotic Biosynthesis; Secondary Metabolite Biosynthesis